Type: protein
Organism: Homo sapiens

Targets:
1. [this protein] up-regulates the quantity of D-xylulose 5-phosphate(2-) (small molecule) by chemical modification. PMID 34775382
2. [this protein] down-regulates the quantity of D-ribulose 5-phosphate (small molecule) by chemical modification. PMID 34775382

Regulator: RPE
Identifier: Q96AT9
Protein name: Ribulose-phosphate 3-epimerase